MNXR186794: reaction in the MetaNetX namespace

Reaction: H(+) + ADP + 4-phosphopentanoyl-CoA = ATP + 4-hydroxypentanoyl-CoA
Mass and charge balanced.
Compounds:
- H(+) (MNXM1; mnx:PROTON), H, charge 1, SMILES [H+]
- ADP (MNXM40333; chebi:456216), C10H12N5O10P2, charge -3, SMILES NC1=NC=NC2=C1N=CN2[C@@H]1O[C@H](COP(=O)([O-])OP(=O)([O-])[O-])[C@@H](O)[C@H]1O
- 4-phosphopentanoyl-CoA (MNXM818744; chebi:231934), C26H39N7O21P4S, charge -6, SMILES CC(CCC(=O)SCCNC(=O)CCNC(=O)[C@H](O)C(C)(C)COP(=O)([O-])OP(=O)([O-])OC[C@H]1O[C@@H](N2C=NC3=C2N=CN=C3N)[C@H](O)[C@@H]1OP(=O)([O-])[O-])OP(=O)([O-])[O-]
- ATP (MNXM3; chebi:30616), C10H12N5O13P3, charge -4, SMILES NC1=NC=NC2=C1N=CN2[C@@H]1O[C@H](COP(=O)([O-])OP(=O)([O-])OP(=O)([O-])[O-])[C@@H](O)[C@H]1O
- 4-hydroxypentanoyl-CoA (MNXM818743; chebi:231929), C26H40N7O18P3S, charge -4, SMILES CC(O)CCC(=O)SCCNC(=O)CCNC(=O)[C@H](O)C(C)(C)COP(=O)([O-])OP(=O)([O-])OC[C@H]1O[C@@H](N2C=NC3=C2N=CN=C3N)[C@H](O)[C@@H]1OP(=O)([O-])[O-]
EC numbers: 2.7.1.M16

The same reaction in each source database:
- MetaCyc RXN-19187: 4-hydroxypentanoyl-CoA + ATP => 4-(phosphooxy)pentanoyl-CoA + ADP + H+
- ModelSEED rxn46298: ATP + 4-hydroxypentanoyl-CoA = ADP + H+ + 4-(phosphooxy)pentanoyl-CoA
